Lysine degradation in Escherichia coli
Subsystem of Kim2021 - Development of a Genome-Scale Metabolic Model and Phenome Analysis of the Probiotic Escherichia coli Strain Nissle 1917 (BioModels BIOMD0000001062), a genome-scale metabolic model of Escherichia coli. It holds 9 reactions and 12 genes.
The model assigns no subsystems; reactions are grouped by the KEGG pathway of their KEGG reaction, so a group may be only a fragment of its pathway.

1. Lysine 2,3-aminomutase (LYSAM), EC 5.4.3.2
   L-Lysine <=> (3S)-3,6-Diaminohexanoate  (cytosol)
   Genes: epmB [ECOLIN_RS24080]

2. Lysine decarboxylase (LYSDC), EC 4.1.1.18
   H+ + L-Lysine => 1,5-Diaminopentane + CO2  (cytosol)
   Genes: ldcC [ECOLIN_RS01010] or cadA [ECOLIN_RS23905]

3. Acetyl-CoA C-acetyltransferase (ACACT1r), EC 2.3.1.9
   2 Acetyl-CoA <=> Acetoacetyl-CoA + CoA  (cytosol)
   Genes: atoB [ECOLIN_RS12985] or fadI [ECOLIN_RS13555] or fadA [ECOLIN_RS22165]

4. 3-hydroxyacyl-CoA dehydrogenase (acetoacetyl-CoA) (HACD1), EC 1.1.1.35
   Acetoacetyl-CoA + H+ + NADH <=> (S)-3-Hydroxybutanoyl-CoA + NAD+  (cytosol)
   Genes: fadB [ECOLIN_RS25970] or fadJ [ECOLIN_RS13550]

5. 3-hydroxyacyl-CoA dehydratase (3-hydroxybutanoyl-CoA) (ECOAH1), EC 4.2.1.150, 4.2.1.17, 4.2.1.55
   (S)-3-Hydroxybutanoyl-CoA <=> Crotonoyl-CoA + H2O  (cytosol)
   Genes: fadJ [ECOLIN_RS13550] or fadB [ECOLIN_RS25970]

6. 3-hydroxyacyl-CoA dehydrogenase (acetoacetyl-CoA) (HACD1i), EC 1.1.1.35
   (S)-3-Hydroxybutanoyl-CoA + NAD+ => Acetoacetyl-CoA + H+ + NADH  (cytosol)
   Genes: fadB [ECOLIN_RS25970] or fadJ [ECOLIN_RS13550]

7. Glutarate-semialdehyde:NAD+ oxidoreductase (OXPTNDH), EC 1.2.1.20
   5-Oxopentanoate + H2O + NAD+ <=> Glutarate + 2 H+ + NADH  (cytosol)
   Genes: gabD [ECOLIN_RS14840]

8. Glutaryl-CoA synthetase (GLCOAS), EC 6.2.1.6
   ATP + CoA + Glutarate => Glutaryl-CoA mitochondria + ADP + Phosphate  (cytosol)
   Genes: sucD [ECOLIN_RS03885]

9. 2 aminoadipate transaminase (AATA), EC 2.6.1.39
   2 Oxoadipate + L-Glutamate <=> L 2 Aminoadipate + 2-Oxoglutarate  (cytosol)
   Genes: ECOLIN_RS08295 or ECOLIN_RS24935